PCB 180 (part 1 of 17)
Mus musculus, Comparative Toxicogenomics Database, MeSH C410127

PCB 180 results in decreased expression of protein:
- Aqp3, Aqp7 (PMID 39793953)
- Bcl2 (PMID 21291966)

PCB 180 results in increased expression of protein:
- Bax, Casp3 (PMID 21291966)
- Aqp9 (PMID 39793953)

PCB 180 results in increased expression of mRNA:
- Il6 (PMID 24978599)
- Nr1i3 (PMID 16929008)

PCB 180 affects the cleavage of protein:
- Bcl2 (PMID 25659934)

PCB 180 results in increased cleavage of protein:
- Casp3 (PMID 21291966)

PCB 180 results in increased activity of protein:
- Nr1i3 (PMID 19746742)

Interactions in context:
- [2,4,4'-trichlorobiphenyl co-treated with 2,5,2',5'-tetrachlorobiphenyl co-treated with 2,4,5,2',5'-pentachlorobiphenyl co-treated with 2,2',3',4,4',5-hexachlorobiphenyl co-treated with 2,4,5,2',4',5'-hexachlorobiphenyl co-treated with PCB 180] results in increased expression of ABCA13 mRNA (PMID 25510870)
- [2,4,4'-trichlorobiphenyl co-treated with 2,5,2',5'-tetrachlorobiphenyl co-treated with 2,4,5,2',5'-pentachlorobiphenyl co-treated with 2,2',3',4,4',5-hexachlorobiphenyl co-treated with 2,4,5,2',4',5'-hexachlorobiphenyl co-treated with PCB 180] results in decreased expression of ABCA8A mRNA (PMID 25510870)
- [2,4,4'-trichlorobiphenyl co-treated with 2,5,2',5'-tetrachlorobiphenyl co-treated with 2,4,5,2',5'-pentachlorobiphenyl co-treated with 2,2',3',4,4',5-hexachlorobiphenyl co-treated with 2,4,5,2',4',5'-hexachlorobiphenyl co-treated with PCB 180] results in increased expression of ABCB1A mRNA (PMID 25510870)
- [2,4,4'-trichlorobiphenyl co-treated with 2,5,2',5'-tetrachlorobiphenyl co-treated with 2,4,5,2',5'-pentachlorobiphenyl co-treated with 2,2',3',4,4',5-hexachlorobiphenyl co-treated with 2,4,5,2',4',5'-hexachlorobiphenyl co-treated with PCB 180] results in decreased expression of ABCC2 mRNA (PMID 25510870)
- [2,4,4'-trichlorobiphenyl co-treated with 2,5,2',5'-tetrachlorobiphenyl co-treated with 2,4,5,2',5'-pentachlorobiphenyl co-treated with 2,2',3',4,4',5-hexachlorobiphenyl co-treated with 2,4,5,2',4',5'-hexachlorobiphenyl co-treated with PCB 180] results in decreased expression of ABCG5 mRNA (PMID 25510870)
- [2,4,4'-trichlorobiphenyl co-treated with 2,5,2',5'-tetrachlorobiphenyl co-treated with 2,4,5,2',5'-pentachlorobiphenyl co-treated with 2,2',3',4,4',5-hexachlorobiphenyl co-treated with 2,4,5,2',4',5'-hexachlorobiphenyl co-treated with PCB 180] results in decreased expression of ABHD1 mRNA (PMID 25510870)
- [2,4,4'-trichlorobiphenyl co-treated with 2,5,2',5'-tetrachlorobiphenyl co-treated with 2,4,5,2',5'-pentachlorobiphenyl co-treated with 2,2',3',4,4',5-hexachlorobiphenyl co-treated with 2,4,5,2',4',5'-hexachlorobiphenyl co-treated with PCB 180] results in decreased expression of ABLIM1 mRNA (PMID 25510870)
- [2,4,4'-trichlorobiphenyl co-treated with 2,5,2',5'-tetrachlorobiphenyl co-treated with 2,4,5,2',5'-pentachlorobiphenyl co-treated with 2,2',3',4,4',5-hexachlorobiphenyl co-treated with 2,4,5,2',4',5'-hexachlorobiphenyl co-treated with PCB 180] results in decreased expression of ABR mRNA (PMID 25510870)
- [2,4,4'-trichlorobiphenyl co-treated with 2,5,2',5'-tetrachlorobiphenyl co-treated with 2,4,5,2',5'-pentachlorobiphenyl co-treated with 2,2',3',4,4',5-hexachlorobiphenyl co-treated with 2,4,5,2',4',5'-hexachlorobiphenyl co-treated with PCB 180] results in decreased expression of ACACB mRNA (PMID 25510870)
- [2,4,4'-trichlorobiphenyl co-treated with 2,5,2',5'-tetrachlorobiphenyl co-treated with 2,4,5,2',5'-pentachlorobiphenyl co-treated with 2,2',3',4,4',5-hexachlorobiphenyl co-treated with 2,4,5,2',4',5'-hexachlorobiphenyl co-treated with PCB 180] results in decreased expression of ACER1 mRNA (PMID 25510870)
- [2,4,4'-trichlorobiphenyl co-treated with 2,5,2',5'-tetrachlorobiphenyl co-treated with 2,4,5,2',5'-pentachlorobiphenyl co-treated with 2,2',3',4,4',5-hexachlorobiphenyl co-treated with 2,4,5,2',4',5'-hexachlorobiphenyl co-treated with PCB 180] results in decreased expression of ACOT4 mRNA (PMID 25510870)
- [2,4,4'-trichlorobiphenyl co-treated with 2,5,2',5'-tetrachlorobiphenyl co-treated with 2,4,5,2',5'-pentachlorobiphenyl co-treated with 2,2',3',4,4',5-hexachlorobiphenyl co-treated with 2,4,5,2',4',5'-hexachlorobiphenyl co-treated with PCB 180] results in decreased expression of ACOX3 mRNA (PMID 25510870)
- [2,4,4'-trichlorobiphenyl co-treated with 2,5,2',5'-tetrachlorobiphenyl co-treated with 2,4,5,2',5'-pentachlorobiphenyl co-treated with 2,2',3',4,4',5-hexachlorobiphenyl co-treated with 2,4,5,2',4',5'-hexachlorobiphenyl co-treated with PCB 180] results in decreased expression of ACP7 mRNA (PMID 25510870)
- [2,4,4'-trichlorobiphenyl co-treated with 2,5,2',5'-tetrachlorobiphenyl co-treated with 2,4,5,2',5'-pentachlorobiphenyl co-treated with 2,2',3',4,4',5-hexachlorobiphenyl co-treated with 2,4,5,2',4',5'-hexachlorobiphenyl co-treated with PCB 180] results in increased expression of ACRBP mRNA (PMID 25510870)
- [2,4,4'-trichlorobiphenyl co-treated with 2,5,2',5'-tetrachlorobiphenyl co-treated with 2,4,5,2',5'-pentachlorobiphenyl co-treated with 2,2',3',4,4',5-hexachlorobiphenyl co-treated with 2,4,5,2',4',5'-hexachlorobiphenyl co-treated with PCB 180] results in decreased expression of ACSL6 mRNA (PMID 25510870)
- [2,4,4'-trichlorobiphenyl co-treated with 2,5,2',5'-tetrachlorobiphenyl co-treated with 2,4,5,2',5'-pentachlorobiphenyl co-treated with 2,2',3',4,4',5-hexachlorobiphenyl co-treated with 2,4,5,2',4',5'-hexachlorobiphenyl co-treated with PCB 180] results in decreased expression of ACSS3 mRNA (PMID 25510870)
- [2,4,4'-trichlorobiphenyl co-treated with 2,5,2',5'-tetrachlorobiphenyl co-treated with 2,4,5,2',5'-pentachlorobiphenyl co-treated with 2,2',3',4,4',5-hexachlorobiphenyl co-treated with 2,4,5,2',4',5'-hexachlorobiphenyl co-treated with PCB 180] results in increased expression of ACTBL2 mRNA (PMID 25510870)
- [2,4,4'-trichlorobiphenyl co-treated with 2,5,2',5'-tetrachlorobiphenyl co-treated with 2,4,5,2',5'-pentachlorobiphenyl co-treated with 2,2',3',4,4',5-hexachlorobiphenyl co-treated with 2,4,5,2',4',5'-hexachlorobiphenyl co-treated with PCB 180] results in increased expression of ACTC1 mRNA (PMID 25510870)
- [2,4,4'-trichlorobiphenyl co-treated with 2,5,2',5'-tetrachlorobiphenyl co-treated with 2,4,5,2',5'-pentachlorobiphenyl co-treated with 2,2',3',4,4',5-hexachlorobiphenyl co-treated with 2,4,5,2',4',5'-hexachlorobiphenyl co-treated with PCB 180] results in decreased expression of ACTR3B mRNA (PMID 25510870)
- [2,4,4'-trichlorobiphenyl co-treated with 2,5,2',5'-tetrachlorobiphenyl co-treated with 2,4,5,2',5'-pentachlorobiphenyl co-treated with 2,2',3',4,4',5-hexachlorobiphenyl co-treated with 2,4,5,2',4',5'-hexachlorobiphenyl co-treated with PCB 180] results in increased expression of ACVR2B mRNA (PMID 25510870)
- [2,4,4'-trichlorobiphenyl co-treated with 2,5,2',5'-tetrachlorobiphenyl co-treated with 2,4,5,2',5'-pentachlorobiphenyl co-treated with 2,2',3',4,4',5-hexachlorobiphenyl co-treated with 2,4,5,2',4',5'-hexachlorobiphenyl co-treated with PCB 180] results in decreased expression of ADAM12 mRNA (PMID 25510870)
- [2,4,4'-trichlorobiphenyl co-treated with 2,5,2',5'-tetrachlorobiphenyl co-treated with 2,4,5,2',5'-pentachlorobiphenyl co-treated with 2,2',3',4,4',5-hexachlorobiphenyl co-treated with 2,4,5,2',4',5'-hexachlorobiphenyl co-treated with PCB 180] results in decreased expression of ADAM22 mRNA (PMID 25510870)
- [2,4,4'-trichlorobiphenyl co-treated with 2,5,2',5'-tetrachlorobiphenyl co-treated with 2,4,5,2',5'-pentachlorobiphenyl co-treated with 2,2',3',4,4',5-hexachlorobiphenyl co-treated with 2,4,5,2',4',5'-hexachlorobiphenyl co-treated with PCB 180] results in decreased expression of ADAM25 mRNA (PMID 25510870)
- [2,4,4'-trichlorobiphenyl co-treated with 2,5,2',5'-tetrachlorobiphenyl co-treated with 2,4,5,2',5'-pentachlorobiphenyl co-treated with 2,2',3',4,4',5-hexachlorobiphenyl co-treated with 2,4,5,2',4',5'-hexachlorobiphenyl co-treated with PCB 180] results in decreased expression of ADAM32 mRNA (PMID 25510870)
- [2,4,4'-trichlorobiphenyl co-treated with 2,5,2',5'-tetrachlorobiphenyl co-treated with 2,4,5,2',5'-pentachlorobiphenyl co-treated with 2,2',3',4,4',5-hexachlorobiphenyl co-treated with 2,4,5,2',4',5'-hexachlorobiphenyl co-treated with PCB 180] results in increased expression of ADAM8 mRNA (PMID 25510870)
- [2,4,4'-trichlorobiphenyl co-treated with 2,5,2',5'-tetrachlorobiphenyl co-treated with 2,4,5,2',5'-pentachlorobiphenyl co-treated with 2,2',3',4,4',5-hexachlorobiphenyl co-treated with 2,4,5,2',4',5'-hexachlorobiphenyl co-treated with PCB 180] results in increased expression of ADAMTS7 mRNA (PMID 25510870)
- [2,4,4'-trichlorobiphenyl co-treated with 2,5,2',5'-tetrachlorobiphenyl co-treated with 2,4,5,2',5'-pentachlorobiphenyl co-treated with 2,2',3',4,4',5-hexachlorobiphenyl co-treated with 2,4,5,2',4',5'-hexachlorobiphenyl co-treated with PCB 180] results in decreased expression of ADAT2 mRNA (PMID 25510870)
- [2,4,4'-trichlorobiphenyl co-treated with 2,5,2',5'-tetrachlorobiphenyl co-treated with 2,4,5,2',5'-pentachlorobiphenyl co-treated with 2,2',3',4,4',5-hexachlorobiphenyl co-treated with 2,4,5,2',4',5'-hexachlorobiphenyl co-treated with PCB 180] results in decreased expression of ADCY10 mRNA (PMID 25510870)
- [2,4,4'-trichlorobiphenyl co-treated with 2,5,2',5'-tetrachlorobiphenyl co-treated with 2,4,5,2',5'-pentachlorobiphenyl co-treated with 2,2',3',4,4',5-hexachlorobiphenyl co-treated with 2,4,5,2',4',5'-hexachlorobiphenyl co-treated with PCB 180] results in increased expression of ADGRF5 mRNA (PMID 25510870)
- [2,4,4'-trichlorobiphenyl co-treated with 2,5,2',5'-tetrachlorobiphenyl co-treated with 2,4,5,2',5'-pentachlorobiphenyl co-treated with 2,2',3',4,4',5-hexachlorobiphenyl co-treated with 2,4,5,2',4',5'-hexachlorobiphenyl co-treated with PCB 180] results in decreased expression of ADGRG3 mRNA (PMID 25510870)
- [2,4,4'-trichlorobiphenyl co-treated with 2,5,2',5'-tetrachlorobiphenyl co-treated with 2,4,5,2',5'-pentachlorobiphenyl co-treated with 2,2',3',4,4',5-hexachlorobiphenyl co-treated with 2,4,5,2',4',5'-hexachlorobiphenyl co-treated with PCB 180] results in increased expression of ADGRL4 mRNA (PMID 25510870)
- [2,4,4'-trichlorobiphenyl co-treated with 2,5,2',5'-tetrachlorobiphenyl co-treated with 2,4,5,2',5'-pentachlorobiphenyl co-treated with 2,2',3',4,4',5-hexachlorobiphenyl co-treated with 2,4,5,2',4',5'-hexachlorobiphenyl co-treated with PCB 180] results in decreased expression of ADHFE1 mRNA (PMID 25510870)
- [2,4,4'-trichlorobiphenyl co-treated with 2,5,2',5'-tetrachlorobiphenyl co-treated with 2,4,5,2',5'-pentachlorobiphenyl co-treated with 2,2',3',4,4',5-hexachlorobiphenyl co-treated with 2,4,5,2',4',5'-hexachlorobiphenyl co-treated with PCB 180] results in increased expression of ADIPOQ mRNA (PMID 25510870)
- [2,4,4'-trichlorobiphenyl co-treated with 2,5,2',5'-tetrachlorobiphenyl co-treated with 2,4,5,2',5'-pentachlorobiphenyl co-treated with 2,2',3',4,4',5-hexachlorobiphenyl co-treated with 2,4,5,2',4',5'-hexachlorobiphenyl co-treated with PCB 180] results in decreased expression of ADM2 mRNA (PMID 25510870)
- [2,4,4'-trichlorobiphenyl co-treated with 2,5,2',5'-tetrachlorobiphenyl co-treated with 2,4,5,2',5'-pentachlorobiphenyl co-treated with 2,2',3',4,4',5-hexachlorobiphenyl co-treated with 2,4,5,2',4',5'-hexachlorobiphenyl co-treated with PCB 180] results in increased expression of AFAP1 mRNA (PMID 25510870)
- [2,4,4'-trichlorobiphenyl co-treated with 2,5,2',5'-tetrachlorobiphenyl co-treated with 2,4,5,2',5'-pentachlorobiphenyl co-treated with 2,2',3',4,4',5-hexachlorobiphenyl co-treated with 2,4,5,2',4',5'-hexachlorobiphenyl co-treated with PCB 180] results in decreased expression of AGAP2 mRNA (PMID 25510870)
- [2,4,4'-trichlorobiphenyl co-treated with 2,5,2',5'-tetrachlorobiphenyl co-treated with 2,4,5,2',5'-pentachlorobiphenyl co-treated with 2,2',3',4,4',5-hexachlorobiphenyl co-treated with 2,4,5,2',4',5'-hexachlorobiphenyl co-treated with PCB 180] results in decreased expression of AGBL2 mRNA (PMID 25510870)
- [2,4,4'-trichlorobiphenyl co-treated with 2,5,2',5'-tetrachlorobiphenyl co-treated with 2,4,5,2',5'-pentachlorobiphenyl co-treated with 2,2',3',4,4',5-hexachlorobiphenyl co-treated with 2,4,5,2',4',5'-hexachlorobiphenyl co-treated with PCB 180] results in increased expression of AGO4 mRNA (PMID 25510870)
- [2,4,4'-trichlorobiphenyl co-treated with 2,5,2',5'-tetrachlorobiphenyl co-treated with 2,4,5,2',5'-pentachlorobiphenyl co-treated with 2,2',3',4,4',5-hexachlorobiphenyl co-treated with 2,4,5,2',4',5'-hexachlorobiphenyl co-treated with PCB 180] results in increased expression of AGTR1A mRNA (PMID 25510870)
- [2,4,4'-trichlorobiphenyl co-treated with 2,5,2',5'-tetrachlorobiphenyl co-treated with 2,4,5,2',5'-pentachlorobiphenyl co-treated with 2,2',3',4,4',5-hexachlorobiphenyl co-treated with 2,4,5,2',4',5'-hexachlorobiphenyl co-treated with PCB 180] results in decreased expression of AGXT2 mRNA (PMID 25510870)
- [2,4,4'-trichlorobiphenyl co-treated with 2,5,2',5'-tetrachlorobiphenyl co-treated with 2,4,5,2',5'-pentachlorobiphenyl co-treated with 2,2',3',4,4',5-hexachlorobiphenyl co-treated with 2,4,5,2',4',5'-hexachlorobiphenyl co-treated with PCB 180] results in increased expression of AHCY mRNA (PMID 25510870)
- [3,4,3',4'-tetrachlorobiphenyl co-treated with 3,4,5,3',4'-pentachlorobiphenyl co-treated with 3,4,5,3',4',5'-hexachlorobiphenyl co-treated with 2,3,3',4,4'-pentachlorobiphenyl co-treated with 2,3',4,4',5-pentachlorobiphenyl co-treated with 2,2',3',4,4',5-hexachlorobiphenyl co-treated with 2,4,5,2',4',5'-hexachlorobiphenyl co-treated with PCB 180] promotes the reaction [AHR protein results in increased expression of CYP1A2 mRNA] (PMID 20961953)
- [AHR protein co-treated with CYP1A2 protein] affects the susceptibility to [3,4,3',4'-tetrachlorobiphenyl co-treated with 3,4,5,3',4'-pentachlorobiphenyl co-treated with 3,4,5,3',4',5'-hexachlorobiphenyl co-treated with 2,3,3',4,4'-pentachlorobiphenyl co-treated with 2,3',4,4',5-pentachlorobiphenyl co-treated with 2,2',3',4,4',5-hexachlorobiphenyl co-treated with 2,4,5,2',4',5'-hexachlorobiphenyl co-treated with PCB 180] (PMID 20961953)
- PCB 180 promotes the reaction [AHR protein results in increased expression of CYP1A2] (PMID 20961953)
- [2,4,4'-trichlorobiphenyl co-treated with 2,5,2',5'-tetrachlorobiphenyl co-treated with 2,4,5,2',5'-pentachlorobiphenyl co-treated with 2,2',3',4,4',5-hexachlorobiphenyl co-treated with 2,4,5,2',4',5'-hexachlorobiphenyl co-treated with PCB 180] results in decreased expression of AIPL1 mRNA (PMID 25510870)
- [2,4,4'-trichlorobiphenyl co-treated with 2,5,2',5'-tetrachlorobiphenyl co-treated with 2,4,5,2',5'-pentachlorobiphenyl co-treated with 2,2',3',4,4',5-hexachlorobiphenyl co-treated with 2,4,5,2',4',5'-hexachlorobiphenyl co-treated with PCB 180] results in decreased expression of AJAP1 mRNA (PMID 25510870)
- [2,4,4'-trichlorobiphenyl co-treated with 2,5,2',5'-tetrachlorobiphenyl co-treated with 2,4,5,2',5'-pentachlorobiphenyl co-treated with 2,2',3',4,4',5-hexachlorobiphenyl co-treated with 2,4,5,2',4',5'-hexachlorobiphenyl co-treated with PCB 180] results in decreased expression of AK1 mRNA (PMID 25510870)
- [2,4,4'-trichlorobiphenyl co-treated with 2,5,2',5'-tetrachlorobiphenyl co-treated with 2,4,5,2',5'-pentachlorobiphenyl co-treated with 2,2',3',4,4',5-hexachlorobiphenyl co-treated with 2,4,5,2',4',5'-hexachlorobiphenyl co-treated with PCB 180] results in decreased expression of AKAP10 mRNA (PMID 25510870)
- [2,4,4'-trichlorobiphenyl co-treated with 2,5,2',5'-tetrachlorobiphenyl co-treated with 2,4,5,2',5'-pentachlorobiphenyl co-treated with 2,2',3',4,4',5-hexachlorobiphenyl co-treated with 2,4,5,2',4',5'-hexachlorobiphenyl co-treated with PCB 180] results in increased expression of AKAP9 mRNA (PMID 25510870)
- [2,4,4'-trichlorobiphenyl co-treated with 2,5,2',5'-tetrachlorobiphenyl co-treated with 2,4,5,2',5'-pentachlorobiphenyl co-treated with 2,2',3',4,4',5-hexachlorobiphenyl co-treated with 2,4,5,2',4',5'-hexachlorobiphenyl co-treated with PCB 180] results in decreased expression of AKR1B7 mRNA (PMID 25510870)
- [2,4,4'-trichlorobiphenyl co-treated with 2,5,2',5'-tetrachlorobiphenyl co-treated with 2,4,5,2',5'-pentachlorobiphenyl co-treated with 2,2',3',4,4',5-hexachlorobiphenyl co-treated with 2,4,5,2',4',5'-hexachlorobiphenyl co-treated with PCB 180] results in decreased expression of AKR1C20 mRNA (PMID 25510870)
- [2,4,4'-trichlorobiphenyl co-treated with 2,5,2',5'-tetrachlorobiphenyl co-treated with 2,4,5,2',5'-pentachlorobiphenyl co-treated with 2,2',3',4,4',5-hexachlorobiphenyl co-treated with 2,4,5,2',4',5'-hexachlorobiphenyl co-treated with PCB 180] results in decreased expression of AKT3 mRNA (PMID 25510870)
- [2,4,4'-trichlorobiphenyl co-treated with 2,5,2',5'-tetrachlorobiphenyl co-treated with 2,4,5,2',5'-pentachlorobiphenyl co-treated with 2,2',3',4,4',5-hexachlorobiphenyl co-treated with 2,4,5,2',4',5'-hexachlorobiphenyl co-treated with PCB 180] results in increased expression of ALDH18A1 mRNA (PMID 25510870)
- [2,4,4'-trichlorobiphenyl co-treated with 2,5,2',5'-tetrachlorobiphenyl co-treated with 2,4,5,2',5'-pentachlorobiphenyl co-treated with 2,2',3',4,4',5-hexachlorobiphenyl co-treated with 2,4,5,2',4',5'-hexachlorobiphenyl co-treated with PCB 180] results in increased expression of ALG13 mRNA (PMID 25510870)
- [2,4,4'-trichlorobiphenyl co-treated with 2,5,2',5'-tetrachlorobiphenyl co-treated with 2,4,5,2',5'-pentachlorobiphenyl co-treated with 2,2',3',4,4',5-hexachlorobiphenyl co-treated with 2,4,5,2',4',5'-hexachlorobiphenyl co-treated with PCB 180] results in decreased expression of ALS2 mRNA (PMID 25510870)
- [2,4,4'-trichlorobiphenyl co-treated with 2,5,2',5'-tetrachlorobiphenyl co-treated with 2,4,5,2',5'-pentachlorobiphenyl co-treated with 2,2',3',4,4',5-hexachlorobiphenyl co-treated with 2,4,5,2',4',5'-hexachlorobiphenyl co-treated with PCB 180] results in decreased expression of AMER3 mRNA (PMID 25510870)
- [2,4,4'-trichlorobiphenyl co-treated with 2,5,2',5'-tetrachlorobiphenyl co-treated with 2,4,5,2',5'-pentachlorobiphenyl co-treated with 2,2',3',4,4',5-hexachlorobiphenyl co-treated with 2,4,5,2',4',5'-hexachlorobiphenyl co-treated with PCB 180] results in decreased expression of AMH mRNA (PMID 25510870)
- [2,4,4'-trichlorobiphenyl co-treated with 2,5,2',5'-tetrachlorobiphenyl co-treated with 2,4,5,2',5'-pentachlorobiphenyl co-treated with 2,2',3',4,4',5-hexachlorobiphenyl co-treated with 2,4,5,2',4',5'-hexachlorobiphenyl co-treated with PCB 180] results in decreased expression of ANGPTL3 mRNA (PMID 25510870)
- [2,4,4'-trichlorobiphenyl co-treated with 2,5,2',5'-tetrachlorobiphenyl co-treated with 2,4,5,2',5'-pentachlorobiphenyl co-treated with 2,2',3',4,4',5-hexachlorobiphenyl co-treated with 2,4,5,2',4',5'-hexachlorobiphenyl co-treated with PCB 180] results in decreased expression of ANK1 mRNA (PMID 25510870)
- [2,4,4'-trichlorobiphenyl co-treated with 2,5,2',5'-tetrachlorobiphenyl co-treated with 2,4,5,2',5'-pentachlorobiphenyl co-treated with 2,2',3',4,4',5-hexachlorobiphenyl co-treated with 2,4,5,2',4',5'-hexachlorobiphenyl co-treated with PCB 180] results in increased expression of ANKLE1 mRNA (PMID 25510870)
- [2,4,4'-trichlorobiphenyl co-treated with 2,5,2',5'-tetrachlorobiphenyl co-treated with 2,4,5,2',5'-pentachlorobiphenyl co-treated with 2,2',3',4,4',5-hexachlorobiphenyl co-treated with 2,4,5,2',4',5'-hexachlorobiphenyl co-treated with PCB 180] results in decreased expression of ANKRD12 mRNA (PMID 25510870)
- [2,4,4'-trichlorobiphenyl co-treated with 2,5,2',5'-tetrachlorobiphenyl co-treated with 2,4,5,2',5'-pentachlorobiphenyl co-treated with 2,2',3',4,4',5-hexachlorobiphenyl co-treated with 2,4,5,2',4',5'-hexachlorobiphenyl co-treated with PCB 180] results in decreased expression of ANKRD22 mRNA (PMID 25510870)
- [2,4,4'-trichlorobiphenyl co-treated with 2,5,2',5'-tetrachlorobiphenyl co-treated with 2,4,5,2',5'-pentachlorobiphenyl co-treated with 2,2',3',4,4',5-hexachlorobiphenyl co-treated with 2,4,5,2',4',5'-hexachlorobiphenyl co-treated with PCB 180] results in decreased expression of ANKRD34A mRNA (PMID 25510870)
- [2,4,4'-trichlorobiphenyl co-treated with 2,5,2',5'-tetrachlorobiphenyl co-treated with 2,4,5,2',5'-pentachlorobiphenyl co-treated with 2,2',3',4,4',5-hexachlorobiphenyl co-treated with 2,4,5,2',4',5'-hexachlorobiphenyl co-treated with PCB 180] results in decreased expression of ANKRD40 mRNA (PMID 25510870)
- [2,4,4'-trichlorobiphenyl co-treated with 2,5,2',5'-tetrachlorobiphenyl co-treated with 2,4,5,2',5'-pentachlorobiphenyl co-treated with 2,2',3',4,4',5-hexachlorobiphenyl co-treated with 2,4,5,2',4',5'-hexachlorobiphenyl co-treated with PCB 180] results in decreased expression of ANKS1B mRNA (PMID 25510870)
- [2,4,4'-trichlorobiphenyl co-treated with 2,5,2',5'-tetrachlorobiphenyl co-treated with 2,4,5,2',5'-pentachlorobiphenyl co-treated with 2,2',3',4,4',5-hexachlorobiphenyl co-treated with 2,4,5,2',4',5'-hexachlorobiphenyl co-treated with PCB 180] results in decreased expression of ANO10 mRNA (PMID 25510870)
- [2,4,4'-trichlorobiphenyl co-treated with 2,5,2',5'-tetrachlorobiphenyl co-treated with 2,4,5,2',5'-pentachlorobiphenyl co-treated with 2,2',3',4,4',5-hexachlorobiphenyl co-treated with 2,4,5,2',4',5'-hexachlorobiphenyl co-treated with PCB 180] results in decreased expression of ANO3 mRNA (PMID 25510870)
- [2,4,4'-trichlorobiphenyl co-treated with 2,5,2',5'-tetrachlorobiphenyl co-treated with 2,4,5,2',5'-pentachlorobiphenyl co-treated with 2,2',3',4,4',5-hexachlorobiphenyl co-treated with 2,4,5,2',4',5'-hexachlorobiphenyl co-treated with PCB 180] results in increased expression of ANTXR2 mRNA (PMID 25510870)
- [2,4,4'-trichlorobiphenyl co-treated with 2,5,2',5'-tetrachlorobiphenyl co-treated with 2,4,5,2',5'-pentachlorobiphenyl co-treated with 2,2',3',4,4',5-hexachlorobiphenyl co-treated with 2,4,5,2',4',5'-hexachlorobiphenyl co-treated with PCB 180] results in increased expression of AP4E1 mRNA (PMID 25510870)
- [2,4,4'-trichlorobiphenyl co-treated with 2,5,2',5'-tetrachlorobiphenyl co-treated with 2,4,5,2',5'-pentachlorobiphenyl co-treated with 2,2',3',4,4',5-hexachlorobiphenyl co-treated with 2,4,5,2',4',5'-hexachlorobiphenyl co-treated with PCB 180] results in decreased expression of APOD mRNA (PMID 25510870)
- [2,4,4'-trichlorobiphenyl co-treated with 2,5,2',5'-tetrachlorobiphenyl co-treated with 2,4,5,2',5'-pentachlorobiphenyl co-treated with 2,2',3',4,4',5-hexachlorobiphenyl co-treated with 2,4,5,2',4',5'-hexachlorobiphenyl co-treated with PCB 180] results in decreased expression of APOL8 mRNA (PMID 25510870)
- [2,4,4'-trichlorobiphenyl co-treated with 2,5,2',5'-tetrachlorobiphenyl co-treated with 2,4,5,2',5'-pentachlorobiphenyl co-treated with 2,2',3',4,4',5-hexachlorobiphenyl co-treated with 2,4,5,2',4',5'-hexachlorobiphenyl co-treated with PCB 180 co-treated with APP protein modified form] results in decreased expression of DLG4 protein (PMID 26480858)
- [2,4,4'-trichlorobiphenyl co-treated with 2,5,2',5'-tetrachlorobiphenyl co-treated with 2,4,5,2',5'-pentachlorobiphenyl co-treated with 2,2',3',4,4',5-hexachlorobiphenyl co-treated with 2,4,5,2',4',5'-hexachlorobiphenyl co-treated with PCB 180 co-treated with APP protein modified form] results in decreased expression of SYP protein (PMID 26480858)
- [2,4,4'-trichlorobiphenyl co-treated with 2,5,2',5'-tetrachlorobiphenyl co-treated with 2,4,5,2',5'-pentachlorobiphenyl co-treated with 2,2',3',4,4',5-hexachlorobiphenyl co-treated with 2,4,5,2',4',5'-hexachlorobiphenyl co-treated with PCB 180] results in decreased expression of AQP1 mRNA (PMID 25510870)
- [2,4,4'-trichlorobiphenyl co-treated with 2,5,2',5'-tetrachlorobiphenyl co-treated with 2,4,5,2',5'-pentachlorobiphenyl co-treated with 2,2',3',4,4',5-hexachlorobiphenyl co-treated with 2,4,5,2',4',5'-hexachlorobiphenyl co-treated with PCB 180] results in increased expression of ARFGAP1 mRNA (PMID 25510870)
- [2,4,4'-trichlorobiphenyl co-treated with 2,5,2',5'-tetrachlorobiphenyl co-treated with 2,4,5,2',5'-pentachlorobiphenyl co-treated with 2,2',3',4,4',5-hexachlorobiphenyl co-treated with 2,4,5,2',4',5'-hexachlorobiphenyl co-treated with PCB 180] results in increased expression of ARHGAP11A mRNA (PMID 25510870)
- [2,4,4'-trichlorobiphenyl co-treated with 2,5,2',5'-tetrachlorobiphenyl co-treated with 2,4,5,2',5'-pentachlorobiphenyl co-treated with 2,2',3',4,4',5-hexachlorobiphenyl co-treated with 2,4,5,2',4',5'-hexachlorobiphenyl co-treated with PCB 180] results in decreased expression of ARHGAP26 mRNA (PMID 25510870)
- [2,4,4'-trichlorobiphenyl co-treated with 2,5,2',5'-tetrachlorobiphenyl co-treated with 2,4,5,2',5'-pentachlorobiphenyl co-treated with 2,2',3',4,4',5-hexachlorobiphenyl co-treated with 2,4,5,2',4',5'-hexachlorobiphenyl co-treated with PCB 180] results in increased expression of ARHGEF15 mRNA (PMID 25510870)
- [2,4,4'-trichlorobiphenyl co-treated with 2,5,2',5'-tetrachlorobiphenyl co-treated with 2,4,5,2',5'-pentachlorobiphenyl co-treated with 2,2',3',4,4',5-hexachlorobiphenyl co-treated with 2,4,5,2',4',5'-hexachlorobiphenyl co-treated with PCB 180] results in decreased expression of ARHGEF33 mRNA (PMID 25510870)
- [2,4,4'-trichlorobiphenyl co-treated with 2,5,2',5'-tetrachlorobiphenyl co-treated with 2,4,5,2',5'-pentachlorobiphenyl co-treated with 2,2',3',4,4',5-hexachlorobiphenyl co-treated with 2,4,5,2',4',5'-hexachlorobiphenyl co-treated with PCB 180] results in decreased expression of ARHGEF37 mRNA (PMID 25510870)
- [2,4,4'-trichlorobiphenyl co-treated with 2,5,2',5'-tetrachlorobiphenyl co-treated with 2,4,5,2',5'-pentachlorobiphenyl co-treated with 2,2',3',4,4',5-hexachlorobiphenyl co-treated with 2,4,5,2',4',5'-hexachlorobiphenyl co-treated with PCB 180] results in decreased expression of ARHGEF38 mRNA (PMID 25510870)
- [2,4,4'-trichlorobiphenyl co-treated with 2,5,2',5'-tetrachlorobiphenyl co-treated with 2,4,5,2',5'-pentachlorobiphenyl co-treated with 2,2',3',4,4',5-hexachlorobiphenyl co-treated with 2,4,5,2',4',5'-hexachlorobiphenyl co-treated with PCB 180] results in increased expression of ARHGEF39 mRNA (PMID 25510870)
- [2,4,4'-trichlorobiphenyl co-treated with 2,5,2',5'-tetrachlorobiphenyl co-treated with 2,4,5,2',5'-pentachlorobiphenyl co-treated with 2,2',3',4,4',5-hexachlorobiphenyl co-treated with 2,4,5,2',4',5'-hexachlorobiphenyl co-treated with PCB 180] results in increased expression of ARHGEF7 mRNA (PMID 25510870)
- [2,4,4'-trichlorobiphenyl co-treated with 2,5,2',5'-tetrachlorobiphenyl co-treated with 2,4,5,2',5'-pentachlorobiphenyl co-treated with 2,2',3',4,4',5-hexachlorobiphenyl co-treated with 2,4,5,2',4',5'-hexachlorobiphenyl co-treated with PCB 180] results in increased expression of ARID1A mRNA (PMID 25510870)
- [2,4,4'-trichlorobiphenyl co-treated with 2,5,2',5'-tetrachlorobiphenyl co-treated with 2,4,5,2',5'-pentachlorobiphenyl co-treated with 2,2',3',4,4',5-hexachlorobiphenyl co-treated with 2,4,5,2',4',5'-hexachlorobiphenyl co-treated with PCB 180] results in increased expression of ARK2C mRNA (PMID 25510870)
- [2,4,4'-trichlorobiphenyl co-treated with 2,5,2',5'-tetrachlorobiphenyl co-treated with 2,4,5,2',5'-pentachlorobiphenyl co-treated with 2,2',3',4,4',5-hexachlorobiphenyl co-treated with 2,4,5,2',4',5'-hexachlorobiphenyl co-treated with PCB 180] results in decreased expression of ARL16 mRNA (PMID 25510870)
- [2,4,4'-trichlorobiphenyl co-treated with 2,5,2',5'-tetrachlorobiphenyl co-treated with 2,4,5,2',5'-pentachlorobiphenyl co-treated with 2,2',3',4,4',5-hexachlorobiphenyl co-treated with 2,4,5,2',4',5'-hexachlorobiphenyl co-treated with PCB 180] results in increased expression of ARSJ mRNA (PMID 25510870)
- [2,4,4'-trichlorobiphenyl co-treated with 2,5,2',5'-tetrachlorobiphenyl co-treated with 2,4,5,2',5'-pentachlorobiphenyl co-treated with 2,2',3',4,4',5-hexachlorobiphenyl co-treated with 2,4,5,2',4',5'-hexachlorobiphenyl co-treated with PCB 180] results in decreased expression of ART4 mRNA (PMID 25510870)
- [2,4,4'-trichlorobiphenyl co-treated with 2,5,2',5'-tetrachlorobiphenyl co-treated with 2,4,5,2',5'-pentachlorobiphenyl co-treated with 2,2',3',4,4',5-hexachlorobiphenyl co-treated with 2,4,5,2',4',5'-hexachlorobiphenyl co-treated with PCB 180] results in decreased expression of ARVCF mRNA (PMID 25510870)
- [2,4,4'-trichlorobiphenyl co-treated with 2,5,2',5'-tetrachlorobiphenyl co-treated with 2,4,5,2',5'-pentachlorobiphenyl co-treated with 2,2',3',4,4',5-hexachlorobiphenyl co-treated with 2,4,5,2',4',5'-hexachlorobiphenyl co-treated with PCB 180] results in decreased expression of ASB16 mRNA (PMID 25510870)
- [2,4,4'-trichlorobiphenyl co-treated with 2,5,2',5'-tetrachlorobiphenyl co-treated with 2,4,5,2',5'-pentachlorobiphenyl co-treated with 2,2',3',4,4',5-hexachlorobiphenyl co-treated with 2,4,5,2',4',5'-hexachlorobiphenyl co-treated with PCB 180] results in increased expression of ASF1B mRNA (PMID 25510870)
- [2,4,4'-trichlorobiphenyl co-treated with 2,5,2',5'-tetrachlorobiphenyl co-treated with 2,4,5,2',5'-pentachlorobiphenyl co-treated with 2,2',3',4,4',5-hexachlorobiphenyl co-treated with 2,4,5,2',4',5'-hexachlorobiphenyl co-treated with PCB 180] results in decreased expression of ASIC2 mRNA (PMID 25510870)
- [2,4,4'-trichlorobiphenyl co-treated with 2,5,2',5'-tetrachlorobiphenyl co-treated with 2,4,5,2',5'-pentachlorobiphenyl co-treated with 2,2',3',4,4',5-hexachlorobiphenyl co-treated with 2,4,5,2',4',5'-hexachlorobiphenyl co-treated with PCB 180] results in decreased expression of ASIC4 mRNA (PMID 25510870)
- [2,4,4'-trichlorobiphenyl co-treated with 2,5,2',5'-tetrachlorobiphenyl co-treated with 2,4,5,2',5'-pentachlorobiphenyl co-treated with 2,2',3',4,4',5-hexachlorobiphenyl co-treated with 2,4,5,2',4',5'-hexachlorobiphenyl co-treated with PCB 180] results in decreased expression of ASPA mRNA (PMID 25510870)
